DEFA4 (Homo sapiens): relations recorded in Comparative Toxicogenomics Database
This database curates links between chemicals and genes. Its gene-to-gene pairs are inferred by rule, often only because both genes are linked to the same chemical, so the cited papers may not show a direct effect.

DEFA4 is affected by Arsenic Trioxide [PMID 15070760, 15761015, 15894607]; CGP 52608 [PMID 28238834]; all-trans-retinoic acid [PMID 15894607, 17218384, 33167477]; benzo[a]pyrene [PMID 27901495]; valproic acid [PMID 29154799].
DEFA4 is in a complex with RORA.